Organism: Streptococcus pyogenes serotype M1

Member: Glycerol-3-phosphate dehydrogenase [NAD(P)+], gene gpsA (SPy_0226), UniProt P68887, EC 1.1.1.94
  dihydroxyacetone phosphate + NADH + H(+) => sn-glycerol 3-phosphate + NAD(+) [RHEA:11092]
  dihydroxyacetone phosphate + NADPH + H(+) => sn-glycerol 3-phosphate + NADP(+) [RHEA:11096]
  Location: Cytoplasm
  Function: Catalyzes the reduction of the glycolytic intermediate dihydroxyacetone phosphate (DHAP) to sn-glycerol 3-phosphate (G3P), the key precursor for phospholipid synthesis.
  Evidence for the pathway: by sequence model

Pathway: glycerophospholipid metabolism (membrane lipid metabolism) in Streptococcus pyogenes serotype M1.
